# 4-carboxy-2-hydroxy-cis,cis-muconate-6-semialdehyde:NADP+ 6-oxidoreductase
KEGG reaction R04453

Equation:
4-Carboxy-2-hydroxymuconate semialdehyde + NADP+ + H2O <=> (1E,3E)-4-Hydroxybuta-1,3-diene-1,2,4-tricarboxylate + NADPH + H+

Compounds:
H2O (C00001, H2O)
NADPH (C00005, C21H30N7O17P3)
NADP+ (C00006, C21H29N7O17P3)
H+ (C00080, H)
(1E,3E)-4-Hydroxybuta-1,3-diene-1,2,4-tricarboxylate (C04324, C7H6O7)
4-Carboxy-2-hydroxymuconate semialdehyde (C04484, C7H6O6)

Substrate-product pairs:
NADPH / NADP+ (RC00001)
(1E,3E)-4-Hydroxybuta-1,3-diene-1,2,4-tricarboxylate / 4-Carboxy-2-hydroxymuconate semialdehyde (RC00218)
